Complex: NRP1-PLXNA1-SEMA3A complex
Species: Homo sapiens
Database: CORUM
Description: Plexin A increases Neuropilin 1 affinity for SEMA3A.
Synonyms: NRP1-PlexinA1-SEMA3A complex; Neuropilin-PlexinA1-Sema3A complex; PlexinA1-NRP1-SEMA3A complex
Functions: semaphorin-plexin signaling pathway
Cell line: HEK 293T cells
Purification: anti tag coimmunoprecipitation
Reference: PMID 10520994

Subunits (3):
- NRP1 (neuropilin 1): Neuropilin-1
- PLXNA1 (plexin A1): Plexin-A1
- SEMA3A (semaphorin 3A): Semaphorin-3A
